C5-Branched dibasic acid metabolism in Thermotoga sp. RQ7
Subsystem of Gautam2020-Metabolic network of Thermotoga sp. Strain RQ7 (BioModels BIOMD0000001092), a genome-scale metabolic model of Thermotoga sp. RQ7. It holds 1 reaction and 2 genes.
The model assigns no subsystems; reactions are grouped by the KEGG pathway of their KEGG reaction, so a group may be only a fragment of its pathway.

1. Acetolactate synthase, EC 2.2.1.6
   H + 2 Pyruvate -> (S)-2-Acetolactate + CO2  (cytosol)
   Genes: TRQ7_RS02030 and TRQ7_RS02035